Ortholog: chloroplast NAD(P)H dehydrogenase
KEGG ortholog K16908
Symbol: CRR1
EC: 1.6.99.-

Functional classification
KEGG Orthology (KO) > Not Included in Pathway or Brite > Unclassified: metabolism > Enzymes with EC numbers

Genes in model organisms
Arabidopsis thaliana (thale cress): CRR1
Oryza sativa japonica (Japanese rice): 4331417

References
Shimizu H and Shikanai T. Dihydrodipicolinate reductase-like protein, CRR1, is essential for chloroplast NAD(P)H dehydrogenase in Arabidopsis. Plant J 52:539-47 (2007) PMID:17727612
